Curated chemical-gene interactions, Comparative Toxicogenomics Database
Organism: Rattus norvegicus

Interactions in context:
- MAPK1 protein modified form results in increased susceptibility to the compound analog (PMID 19631230)
- MAPK3 protein modified form results in increased susceptibility to the compound analog (PMID 19631230)

Compound: 2,5,3'-trichlorobiphenyl (MeSH C091160)
